Candidate Homo sapiens genes, from OCR of the figure and alias matching: TAM, COMP, SI

Caption: AlzPathway on Payao system. Payao system provide community-based, collaborative web service (online map) platform for pathway manual curation.
Paper: AlzPathway: a comprehensive map of signaling pathways of Alzheimer’s disease. Satoshi Mizuno, et al. BMC Syst Biol. 2012;6:52-52. PMC3411424, Figure 4
Pathway figure: AlzPathway on Payao system
